Equation: N-succinyl-L-glutamate + H2O = L-glutamate + succinate
Left side:
- N-succinyl-L-glutamate [N-(3-carboxylatopropanoyl)-L-glutamate(3−)]: CHEBI:58763; formula C9H10NO7, charge -3; SMILES O=C([O-])CCC(=O)N[C@@H](CCC(=O)[O-])C(=O)[O-]
- H2O [water]: CHEBI:15377; formula H2O, charge 0; SMILES O
Right side:
- L-glutamate [L-glutamate(1−)]: CHEBI:29985; formula C5H8NO4, charge -1; SMILES [NH3+][C@@H](CCC(=O)[O-])C(=O)[O-]
- succinate [succinate(2−)]: CHEBI:30031; formula C4H4O4, charge -2; SMILES O=C([O-])CCC(=O)[O-]
Reaction SMILES (left to right): O=C([O-])CCC(=O)N[C@@H](CCC(=O)[O-])C(=O)[O-].[H]O[H]>>[NH3+][C@@H](CCC(=O)[O-])C(=O)[O-].O=C([O-])CCC(=O)[O-]
Status: approved, chemically balanced.

Enzymes curated in Swiss-Prot (115 proteins, 115 organisms):
- Escherichia coli (strain K12): astE (P76215; physiological direction left-to-right; experimental; PMID:9696779)
- Acinetobacter baumannii (strain AB0057): astE (B7IA88; by sequence model)
- Acinetobacter baumannii (strain AB307-0294): astE (B7GVV1; by sequence model)
- Acinetobacter baumannii (strain ACICU): astE (B2HZS2; by sequence model)
- Acinetobacter baumannii (strain ATCC 17978 / DSM 105126 / CIP 53.77 / LMG 1025 / NCDC KC755 / 5377): astE (A3M9D1; by sequence model)
- Acinetobacter baumannii (strain AYE): astE (B0V7X4; by sequence model)
- Acinetobacter baumannii (strain SDF): astE (B0VQ89; by sequence model)
- Acinetobacter baylyi (strain ATCC 33305 / BD413 / ADP1): astE (Q6FCP8; by sequence model)
- Burkholderia cenocepacia (strain ATCC BAA-245 / DSM 16553 / LMG 16656 / NCTC 13227 / J2315 / CF5610) (Burkholderia cepacia (strain J2315)): astE (B4ED00; by sequence model)
- Burkholderia cenocepacia (strain HI2424): astE (A0K610; by sequence model)
- Burkholderia lata (strain ATCC 17760 / DSM 23089 / LMG 22485 / NCIMB 9086 / R18194 / 383): astE (Q39I23; by sequence model)
- Burkholderia mallei (strain ATCC 23344): astE (Q62LN3; by sequence model)
- Burkholderia orbicola (strain AU 1054): astE (Q1BXN9; by sequence model)
- Burkholderia orbicola (strain MC0-3): astE (B1JYT7; by sequence model)
- Burkholderia pseudomallei (strain 1710b): astE (Q3JQC8; by sequence model)
- Burkholderia pseudomallei (strain K96243): astE (Q63SD9; by sequence model)
- Burkholderia thailandensis (strain ATCC 700388 / DSM 13276 / CCUG 48851 / CIP 106301 / E264): astE (Q2SXN7; by sequence model)
- Chromobacterium violaceum (strain ATCC 12472 / DSM 30191 / JCM 1249 / CCUG 213 / NBRC 12614 / NCIMB 9131 / NCTC 9757 / MK): astE (Q7NU26; by sequence model)
- Citrobacter koseri (strain ATCC BAA-895 / CDC 4225-83 / SGSC4696): astE (A8AHD6; by sequence model)
- Ectopseudomonas mendocina (strain ymp) (Pseudomonas mendocina): astE (A4XWE4; by sequence model)
- Erwinia tasmaniensis (strain DSM 17950 / CFBP 7177 / CIP 109463 / NCPPB 4357 / Et1/99): astE (B2VEK5; by sequence model)
- Escherichia coli (strain 55989 / EAEC): astE (B7L6L8; by sequence model)
- Escherichia coli (strain ATCC 8739 / DSM 1576 / NBRC 3972 / NCIMB 8545 / WDCM 00012 / Crooks): astE (B1IPI6; by sequence model)
- Escherichia coli (strain K12 / DH10B): astE (B1XGK5; by sequence model)
- Escherichia coli (strain K12 / MC4100 / BW2952): astE (C4ZZA0; by sequence model)
- Escherichia coli (strain SE11): astE (B6IBG4; by sequence model)
- Escherichia coli (strain SMS-3-5 / SECEC): astE (B1LDY7; by sequence model)
- Escherichia coli (strain UTI89 / UPEC): astE (Q1RB49; by sequence model)
- Escherichia coli O127:H6 (strain E2348/69 / EPEC): astE (B7USC5; by sequence model)
- Escherichia coli O139:H28 (strain E24377A / ETEC): astE (A7ZML2; by sequence model)
- Escherichia coli O157:H7: astE (Q8XDZ0; by sequence model)
- Escherichia coli O157:H7 (strain EC4115 / EHEC): astE (B5YQ31; by sequence model)
- Escherichia coli O17:K52:H18 (strain UMN026 / ExPEC): astE (B7N580; by sequence model)
- Escherichia coli O1:K1 / APEC: astE (A1ABS5; by sequence model)
- Escherichia coli O45:K1 (strain S88 / ExPEC): astE (B7MAV5; by sequence model)
- Escherichia coli O6:H1 (strain CFT073 / ATCC 700928 / UPEC): astE (Q8FH03; by sequence model)
- Escherichia coli O6:K15:H31 (strain 536 / UPEC): astE (Q0TH86; by sequence model)
- Escherichia coli O7:K1 (strain IAI39 / ExPEC): astE (B7NT33; by sequence model)
- Escherichia coli O8 (strain IAI1): astE (B7M1F6; by sequence model)
- Escherichia coli O81 (strain ED1a): astE (B7MVM3; by sequence model)
- Escherichia coli O9:H4 (strain HS): astE (A8A0T6; by sequence model)
- Escherichia fergusonii (strain ATCC 35469 / DSM 13698 / CCUG 18766 / IAM 14443 / JCM 21226 / LMG 7866 / NBRC 102419 / NCTC 12128 / CDC 0568-73): astE (B7LQ48; by sequence model)
- Idiomarina loihiensis (strain ATCC BAA-735 / DSM 15497 / L2-TR): astE (Q5QUK3; by sequence model)
- Paraburkholderia xenovorans (strain LB400): astE (Q141D1; by sequence model)
- Photorhabdus laumondii subsp. laumondii (strain DSM 15139 / CIP 105565 / TT01) (Photorhabdus luminescens subsp. laumondii): astE (Q7N2H1; by sequence model)
- Pseudoalteromonas atlantica (strain T6c / ATCC BAA-1087): astE (Q15TS5; by sequence model)
- Pseudoalteromonas translucida (strain TAC 125): astE (Q3IGV3; by sequence model)
- Pseudomonas aeruginosa (strain ATCC 15692 / DSM 22644 / CIP 104116 / JCM 14847 / LMG 12228 / 1C / PRS 101 / PAO1): astE (O50177; by sequence model)
- Pseudomonas aeruginosa (strain LESB58): astE (B7UY33; by sequence model)
- Pseudomonas aeruginosa (strain UCBPP-PA14): astE (Q02I61; by sequence model)
- Pseudomonas fluorescens (strain ATCC BAA-477 / NRRL B-23932 / Pf-5): astE (Q4K840; by sequence model)
- Pseudomonas fluorescens (strain Pf0-1): astE (Q3K888; by sequence model)
- Pseudomonas fluorescens (strain SBW25): astE (C3JXY4; by sequence model)
- Pseudomonas paraeruginosa (strain DSM 24068 / PA7) (Pseudomonas aeruginosa (strain PA7)): astE (A6VA73; by sequence model)
- Pseudomonas putida (strain ATCC 47054 / DSM 6125 / CFBP 8728 / NCIMB 11950 / KT2440): astE (Q88EI7; by sequence model)
- Pseudomonas putida (strain ATCC 700007 / DSM 6899 / JCM 31910 / BCRC 17059 / LMG 24140 / F1): astE (A5W0D8; by sequence model)
- Pseudomonas putida (strain GB-1): astE (B0KR44; by sequence model)
- Pseudomonas putida (strain W619): astE (B1JCH0; by sequence model)
- Pseudomonas savastanoi pv. phaseolicola (strain 1448A / Race 6) (Pseudomonas syringae pv. phaseolicola (strain 1448A / Race 6)): astE (Q48G22; by sequence model)
- Pseudomonas syringae pv. syringae (strain B728a): astE (Q4ZQI1; by sequence model)
- Pseudomonas syringae pv. tomato (strain ATCC BAA-871 / DC3000): astE (Q885J4; by sequence model)
- Salmonella agona (strain SL483): astE (B5F7I8; by sequence model)
- Salmonella arizonae (strain ATCC BAA-731 / CDC346-86 / RSK2980): astE (A9MFF8; by sequence model)
- Salmonella choleraesuis (strain SC-B67): astE (Q57PX7; by sequence model)
- Salmonella dublin (strain CT_02021853): astE (B5FJD4; by sequence model)
- Salmonella enteritidis PT4 (strain P125109): astE (B5QWI6; by sequence model)
- Salmonella gallinarum (strain 287/91 / NCTC 13346): astE (B5RAZ7; by sequence model)
- Salmonella heidelberg (strain SL476): astE (B4TGE4; by sequence model)
- Salmonella newport (strain SL254): astE (B4T4K3; by sequence model)
- Salmonella paratyphi A (strain AKU_12601): astE (B5BA68; by sequence model)
- Salmonella paratyphi A (strain ATCC 9150 / SARB42): astE (Q5PHC2; by sequence model)
- Salmonella paratyphi B (strain ATCC BAA-1250 / SPB7): astE (A9N274; by sequence model)
- Salmonella paratyphi C (strain RKS4594): astE (C0Q6X7; by sequence model)
- Salmonella schwarzengrund (strain CVM19633): astE (B4TUC5; by sequence model)
- Salmonella typhi: astE (Q8Z6G3; by sequence model)
- Salmonella typhimurium (strain LT2 / SGSC1412 / ATCC 700720): astE (Q8ZPU8; by sequence model)
- Serratia proteamaculans (strain 568): astE (A8GFQ1; by sequence model)
- Shewanella amazonensis (strain ATCC BAA-1098 / SB2B): astE (A1S6A8; by sequence model)
- Shewanella baltica (strain OS185): astE (A6WNA1; by sequence model)
- Shewanella baltica (strain OS195): astE (A9L1C2; by sequence model)
- Shewanella baltica (strain OS223): astE (B8EEX7; by sequence model)
- Shewanella denitrificans (strain OS217 / ATCC BAA-1090 / DSM 15013): astE (Q12NA7; by sequence model)
- Shewanella frigidimarina (strain NCIMB 400): astE (Q082N5; by sequence model)
- Shewanella oneidensis (strain ATCC 700550 / JCM 31522 / CIP 106686 / LMG 19005 / NCIMB 14063 / MR-1): astE (Q8EEN9; by sequence model)
- Shewanella pealeana (strain ATCC 700345 / ANG-SQ1): astE (A8H4T0; by sequence model)
- Shewanella piezotolerans (strain WP3 / JCM 13877): astE (B8CPA0; by sequence model)
- Shewanella putrefaciens (strain CN-32 / ATCC BAA-453): astE (A4Y6M4; by sequence model)
- Shewanella sediminis (strain HAW-EB3): astE (A8FVR6; by sequence model)
- Shewanella sp. (strain ANA-3): astE (A0KX43; by sequence model)
- Shewanella sp. (strain MR-4): astE (Q0HIL5; by sequence model)
- Shewanella sp. (strain MR-7): astE (Q0HVC0; by sequence model)
- Shewanella sp. (strain W3-18-1): astE (A1RJV7; by sequence model)
- Shewanella woodyi (strain ATCC 51908 / MS32): astE (B1KEI0; by sequence model)
- Shigella boydii serotype 18 (strain CDC 3083-94 / BS512): astE (B2U3C5; by sequence model)
- Shigella boydii serotype 4 (strain Sb227): astE (Q321N6; by sequence model)
- Shigella dysenteriae serotype 1 (strain Sd197): astE (Q32G86; by sequence model)
- Shigella flexneri: astE (Q7UCI6; by sequence model)
- Shigella flexneri serotype 5b (strain 8401): astE (Q0T4V2; by sequence model)
- Shigella sonnei (strain Ss046): astE (Q3Z292; by sequence model)
- Vibrio campbellii (strain ATCC BAA-1116): astE (A7MVW7; by sequence model)
- Vibrio cholerae serotype O1 (strain ATCC 39315 / El Tor Inaba N16961): astE (Q9KSL4; by sequence model)
- Vibrio cholerae serotype O1 (strain ATCC 39541 / Classical Ogawa 395 / O395): astE (A5F1U8; by sequence model)
- Vibrio cholerae serotype O1 (strain M66-2): astE (C3LLT8; by sequence model)
- Vibrio parahaemolyticus serotype O3:K6 (strain RIMD 2210633): astE (Q87Q40; by sequence model)
- Vibrio vulnificus (strain CMCP6): astE (Q8D926; by sequence model)
- Vibrio vulnificus (strain YJ016): astE (Q7MLE8; by sequence model)
- Yersinia enterocolitica serotype O:8 / biotype 1B (strain NCTC 13174 / 8081): astE (A1JS32; by sequence model)
- Yersinia pestis: astE (Q9ZC70; by sequence model)
- Yersinia pestis (strain Pestoides F): astE (A4TJU3; by sequence model)
- Yersinia pestis bv. Antiqua (strain Angola): astE (A9QZ59; by sequence model)
- Yersinia pestis bv. Antiqua (strain Antiqua): astE (Q1C8A7; by sequence model)
- Yersinia pseudotuberculosis serotype I (strain IP32953): astE (Q66B17; by sequence model)
- Yersinia pseudotuberculosis serotype IB (strain PB1/+): astE (B2K298; by sequence model)
- Yersinia pseudotuberculosis serotype O:1b (strain IP 31758): astE (A7FIL2; by sequence model)
- Yersinia pseudotuberculosis serotype O:3 (strain YPIII): astE (B1JMC9; by sequence model)

Literature: PMID:3534538, PMID:2865249, PMID:9696779, PMID:9393691

Enzyme classification: EC 3.5.1.96, succinylglutamate desuccinylase
Gene Ontology function: GO:0009017 succinylglutamate desuccinylase activity
Cross-references: EcoCyc SUCCGLUDESUCC-RXN; MetaCyc SUCCGLUDESUCC-RXN; KEGG R00411
Rhea entry RHEA:15169.
